# Peroxisomal N(1)-acetyl-spermine/spermidine oxidase (gene PAOX, UniProt Q6QHF9, HMDBP00123, locus 10q26.3); also called Polyamine oxidase

Organism: Homo sapiens
EC: 1.5.3.13
Location: Cytoplasm; Peroxisome
General function: Amino acid transport and metabolism
Specific function: Flavoenzyme which catalyzes the oxidation of N(1)-acetylspermine to spermidine and is thus involved in the polyamine back-conversion. Can also oxidize N(1)-acetylspermidine to putrescine. Substrate specificity: N(1)-acetylspermine = N(1)-acetylspermidine > N(1),N(12)-diacylspermine >> spermine. Does not oxidize spermidine. Plays an important role in the regulation of polyamine intracellular concentration and has the potential to act as a determinant of cellular sensitivity to the antitumor polyamine analogs.
Domains: Amino_oxidase (PF01593)

## Reactions
reaction R03899 (experimental data)
reaction R09074 (experimental data)

## Pathways
Peroxisome (map04146); spermine metabolism

## Associated metabolites
FAD; N1-Acetylspermidine; N1-Acetylspermine; Acetamidopropanal; Fe2+; Oxygen; Water; Hydrogen peroxide; Spermidine; Putrescine; N1,N12-Diacetylspermine; 3-Acetamidobutanal

## Gene Ontology
Biological process: xenobiotic metabolic process; small molecule metabolic process; polyamine catabolic process; positive regulation of spermidine biosynthetic process; putrescine biosynthetic process; putrescine catabolic process; spermidine catabolic process; spermine catabolic process
Cellular component: peroxisomal matrix
Molecular function: spermine:oxygen oxidoreductase (spermidine-forming) activity; spermidine:oxygen oxidoreductase (3-aminopropanal-forming) activity; polyamine oxidase activity; N1-acetylspermine:oxygen oxidoreductase (3-acetamidopropanal-forming) activity; N1-acetylspermidine:oxygen oxidoreductase (3-acetamidopropanal-forming) activity; N(1),N(12)-diacetylspermine:oxygen oxidoreductase (3-acetamidopropanal-forming) activity

## References
PMID 15489334, PMID 15164054, PMID 17974005, PMID 12975309, PMID 12660232, PMID 12477380